A biochemical reaction

[Equation]
4-Hydroxybenzoate + Geranyl diphosphate <=> Geranyl-hydroxybenzoate + Diphosphate

[Compounds]
  Diphosphate (C00013, H4P2O7)
  4-Hydroxybenzoate (C00156, C7H6O3)
  Geranyl diphosphate (C00341, C10H20O7P2)
  Geranyl-hydroxybenzoate (C18131, C17H22O3)

[Substrate-product pairs]
  4-Hydroxybenzoate / Geranyl-hydroxybenzoate (RC00209)

[Pathways]
  Ubiquinone and other terpenoid-quinone biosynthesis (map00130)
  Biosynthesis of secondary metabolites (map01110)

The reaction described above: geranyl-diphosphate:4-hydroxybenzoate geranyltransferase
KEGG reaction R09040

[Enzymes]
  4-hydroxybenzoate geranyltransferase (EC 2.5.1.93)

[Orthologs]
  4-hydroxybenzoate geranyltransferase (LEPGT, K13565)

[Comment]
  4-hydroxybenzoate geranyltransferase

[Cross-references]
  RHEA: 27857
